SynGO synapse annotation of Rab21
Organism: Rattus norvegicus
Type: Gene Ontology causal activity model
Rationale: Quantitative mass spectrometric analyses (iBAQ) of purified synaptosomes indicate the presence of Rab21 in synapses.. Experimental description: From main text "To quantify the organization of synaptic vesicle recycling, we first purified synaptic boutons (synaptosomes) from the cellular layers of the cortex and cerebellum of adult rats, using a modified version (6) of a classical brain fractionation protocol (7) (Fig. 1A)."
Gene products: Rab21

Annotated activities:
1. activity of Rab21 [cell fractionation, mass spectrometry: PMID 24876496]
   occurs in: synapse (part of brain) [PMID 24876496]